Category: Gamma-glutamylcyclotransferase
Organism: Homo sapiens
Source: UniProt family, family

Members (4):
- CHAC1, CHAC2, GGACT, GGCT